ARHGEF3: pathway-derived functional interactions
Reactome functional interaction network. Organism: Homo sapiens.

ARHGEF3 acts on [activation, catalysis] RHOA.
ARHGEF3 acts on [catalysis] RAC1, RHOB, RHOC.